Published model iAN840m: Vitamin B12 metabolism
Organism: an organism that the file does not name
1 reaction and 1 gene.
The model file names no subsystems; reactions are grouped by the subsystem or pathway that their identifiers have in BiGG, VMH, KEGG or MetaCyc, so a group may be only a fragment of its pathway.

- Maleamic acid + Ammonium_H4N → H2O_H2O + 4 H_H + Maleate_C4H2O4 in the cytosol. Maleamate_aminase, encoded by cobB.